Pathway figure: Integration of UPR signaling cascades in bone cell differentiation
Paper: The role of the unfolded protein response pathway in bone homeostasis and potential therapeutic target in cancer-associated bone disease. Molly E. Muehlebach, et al. Bone Res. 2025;13(NA). PMC12394429, F4
Possible Homo sapiens genes, matched automatically to the figure's text: BMP2, IGF1, IGF1R, PTH, SMAD1, SMAD5, SMAD3, SMAD2, PTH1R, RYK, ROR2, WNT5A, LRP6, LRP5, CREB3L3, GSK3B, DAAM1, RHOA, CREB3L1, ATF6, ERN1, EIF2AK3, COL1A1, MBTPS2, BGLAP, DLX5, ATF4, RUNX2, SMAD4, SP7, IBSP, RPS6KA3, TNFSF11, OSCAR, TREM2, SYK, BTK, PLCG2, TNFRSF11A, CSF1, TRAF6, NOX4, CYBB, RAC1, CSF1R, PIK3CA, MBTPS1, CRELD2, MITF, SPI1, FOS, NFATC1, XBP1, DCSTAMP, OCSTAMP, ATP6V0D2, SH3PXD2A
Possible Mus musculus genes, matched automatically to the figure's text: Bmp2, Igf1, Igf1r, Pth, Smad1, Smad5, Smad3, Smad2, Pth1r, Ryk, Ror2, Wnt5a, Lrp6, Lrp5, Creb3l3, Gsk3b, Daam1, Rhoa, Creb3l1, Atf6, Ern1, Eif2ak3, Col1a1, Mbtps2, Bglap, Dlx5, Atf4, Runx2, Smad4, Sp7, alp, Ibsp, Rps6ka3, Tnfsf11, Oscar, Trem2, Syk, Btk, Plcg2, Tnfrsf11a, Csf1, Traf6, Nox4, Cybb, Rac1, Csf1r, Pik3ca, Creb3, Mbtps1, Creld2, Mitf, Spi1, Fos, Nfatc1, Xbp1, Dcstamp, Ocstamp, Atp6v0d2, Sh3pxd2a

Caption: Integration of UPR signaling cascades in bone cell differentiation. a BMP-2 SMAD1/5/8 signaling and non-canonical WNT signaling promote ER stress and UPR pathway activation. EIF2AK3 activation induces ATF4 which promotes expression of SP7 and interacts with RPS6KA3 to post-transcriptionally regulate COLα1(1) processing. ERN1 splices XBP1 with sXBP1 promoting expression of SP7 and PTH1R. Activated ATF6 and CREB3L1 translocate to the Golgi where they are proteolytically processed to produce their active transcriptional form. In the nucleus, ATF6 promotes BGLAP expression and CREB3L1 promotes COL1A1 expression. CREB3L3 is also activated upon ER stress with its active transcriptional form negatively regulating osteoblast signaling. b TNFRSF11A-TNFSF11 signaling stimulates calcium signaling and ROS production which induce ER stress and UPR activation. ERN1 and EIF2AK3 activation mediates ATF4 and sXBP1 promotion of NFATC1 and other osteoclast-specific genes. ATF4 also mediates CSF1 induced surface expression of TNFRSF11A. Activated CREB3, CREB3L3, and CRELD2 translocate to the Golgi where they are proteolytically processed to produce their active transcriptional form. In the nucleus, CREB3L3 promotes NFATC1 expression and CREB3 promotes expression of other osteoclast-specific genes. Alternatively, CRELD2 negatively regulates osteoclast differentiation via inhibition of ER calcium release. (Abbreviations: EIF2AK3 eukaryotic initiation factor 2 alpha kinase 3, ERN1 ER to nucleus signaling 1, XBP1 X-box-binding protein-1, sXBP1 spliced XBP1, MBTPS1 membrane bound transcription factor peptidase, site 1, MBTPS2 membrane bound transcription factor peptidase, site 2, RUNX2 runt-related transcription factor-2, SP7 Sp7 transcription factor, TGFβ transforming growth factor β, TGFβR TGFβ receptor, MAPK mitogen-activated protein kinase, DLX5 distal-less homeobox 5, BMP bone morphogenic protein, BMPR BMP receptor, AP-1 activator protein 1, LRP5/6 low-density lipoprotein receptor-related protein 5 or 6, FZD frizzled, TCF/LEF T cell factor/lymphoid enhancer factor, GSK3B glycogen synthase kinase 3 beta, FGF fibroblast growth factor, FGFR FGF receptor, IGF1 insulin-like growth factor 1, IGF1R IGF1 receptor, PIK3CA phosphatidylinositol-4,5-bisphosphate 3-kinase catalytic subunit alpha, PLCG phospholipase C gamma, PTH parathyroid hormone, PTH1R PTH1 receptor, PRKACA protein kinase cAMP-activated catalytic subunit alpha, CREB cAMP-response element binding protein, CALM calmodulin, ROR2/RYK receptor tyrosine kinase of the ROR-2 and Ryk families, DAAM1 disheveled associated activator of morphogenesis 1, ATF4 activating transcription factor 4, BGLAP bone gamma-carboxyglutamate protein, SP1 secreted phosphoprotein 1, IBSP integrin binding sialoprotein, COL1A1 collagen type 1 alpha 1 chain, RPS6KA3 ribosomal S6 kinase A3, CREB3L1 cAMP responsive element binding protein 3 like 1, CREB3L3 cAMP responsive element binding protein 3 like 3, CSF1 colony stimulating factor 1, CSF1R CSF1 receptor, TNFRSF11A tumor necrosis factor receptor family member 11A, TNFSF11 tumor necrosis factor soluble factor 11, MITF melanocyte-induced transcription factor, TRAF6 tumor necrosis factor receptor-associated factor 6, MAPK mitogen-activated protein kinase, NFATC1 nuclear factor of activated T cells 1, CEBPA CCAAT enhancer binding protein alpha, AP-1 activator protein 1, TREM2 triggering receptor expressed on myeloid cells 2, OSCAR osteoclast-associated Ig-like receptor, TYROBP transmembrane immune signaling adaptor, FCRG Fc gamma receptor, SYK spleen associated tyrosine kinase, BTK Bruton’s tyrosine kinase, PLCG2 phospholipase C gamma 2, CALM calmodulin, CYBB cytochrome b-245 beta chain, ROS reactive oxygen species, DCSTAMP dendrocyte expressed seven transmembrane protein, OCSTAMP osteoclast stimulatory transmembrane protein, ATP6V0D2 ATPase H+ transporter V0 subunit d2, SH3PXD2A SH3 and PX domains 2A, ITGB3 integrin subunit beta 3, CLCN7 chloride voltage-gated channel 7, OSTM1 osteoclastogenesis associated transmembrane protein1, CTSK cathepsin K, ACP5 tartrate-resistant acid phosphatase 5, VAV3 vav guanine nucleotide exchange factor 3, CA2 carbonic anhydrase 2, MMP9 matrix metallopeptidase 9, CREB3 cAMP responsive element binding protein 3, CRELD2 cystine rich with EGF like domains 2
